MNXR164710: reaction in the MetaNetX namespace

Reaction: 3-amino-5-hydroxybenzoyl-[chaxamycin PKS] + malonyl-CoA + 2 (S)-methylmalonyl-CoA + 4 H(+) + NADPH = a tetraketide-[chaxamycin PKS] + 3 CO2 + NADP(+) + 3 CoA
Mass and charge balanced.
Compounds:
- 3-amino-5-hydroxybenzoyl-[chaxamycin PKS] (MNXM1089665; metacycM:Amino-Hydroxybenzoyl-Chaxamycin-PKS), C21H30N4O10PS*2, charge -1, SMILES [*]N[C@@H](COP(=O)([O-])OCC(C)(C)[C@@H](O)C(=O)NCCC(=O)NCCSC(=O)C1=CC(O)=CC(N)=C1)C([*])=O
- malonyl-CoA (MNXM1106093; chebi:57384), C24H33N7O19P3S, charge -5, SMILES CC(C)(COP(=O)([O-])OP(=O)([O-])OC[C@H]1O[C@@H](N2C=NC3=C2N=CN=C3N)[C@H](O)[C@@H]1OP(=O)([O-])[O-])[C@@H](O)C(=O)NCCC(=O)NCCSC(=O)CC(=O)[O-]
- (S)-methylmalonyl-CoA (MNXM1107904; chebi:57327), C25H35N7O19P3S, charge -5, SMILES C[C@@H](C(=O)[O-])C(=O)SCCNC(=O)CCNC(=O)[C@H](O)C(C)(C)COP(=O)([O-])OP(=O)([O-])OC[C@H]1O[C@@H](N2C=NC3=C2N=CN=C3N)[C@H](O)[C@@H]1OP(=O)([O-])[O-]
- H(+) (MNXM1; mnx:PROTON), H, charge 1, SMILES [H+]
- NADPH (MNXM738702; chebi:57783), C21H26N7O17P3, charge -4, SMILES NC(=O)C1=CN([C@@H]2O[C@H](COP(=O)([O-])OP(=O)([O-])OC[C@H]3O[C@@H](N4C=NC5=C4N=CN=C5N)[C@H](OP(=O)([O-])[O-])[C@@H]3O)[C@@H](O)[C@H]2O)C=CC1
- a tetraketide-[chaxamycin PKS] (MNXM1089841; metacycM:Tetraketide-Chaxamycin-PKS), C29H42N4O13PS*2, charge -1, SMILES [*]N[C@@H](COP(=O)([O-])OCC(C)(C)[C@@H](O)C(=O)NCCC(=O)NCCSC(=O)C(C)C(=O)CC(=O)C(C)C(O)C1=CC(O)=CC(N)=C1)C([*])=O
- CO2 (MNXM13; chebi:16526), CO2, charge 0, SMILES O=C=O
- NADP(+) (MNXM5; chebi:58349), C21H25N7O17P3, charge -3, SMILES NC(=O)C1=CC=C[N+]([C@@H]2O[C@H](COP(=O)([O-])OP(=O)([O-])OC[C@H]3O[C@@H](N4C=NC5=C4N=CN=C5N)[C@H](OP(=O)([O-])[O-])[C@@H]3O)[C@@H](O)[C@H]2O)=C1
- CoA (MNXM727276; chebi:57287), C21H32N7O16P3S, charge -4, SMILES CC(C)(COP(=O)([O-])OP(=O)([O-])OC[C@H]1O[C@@H](N2C=NC3=C2N=CN=C3N)[C@H](O)[C@@H]1OP(=O)([O-])[O-])[C@@H](O)C(=O)NCCC(=O)NCCS
EC numbers: 2.3.1

The same reaction in each source database:
- MetaCyc RXN-20290: 3-amino-5-hydroxybenzoyl-[chaxamycin PKS] + 2 (S)-methylmalonyl-CoA + malonyl-CoA + NADPH + 4 H+ => a tetraketide-[chaxamycin PKS] + 3 coenzyme A + NADP+ + 3 CO2
